Organism: Homo sapiens
Category: Disease

Summary:
The members of the large family of matricellular proteins including thrombospondin-1 (TSP1) play important roles in genesis and remodeling of multiple tissues including cartilage and vasculature. TSP1 is one of the important pivots that regulate vascular tissue homeostasis whereas its key function is the negative control of angiogenesis. TSP1 was the first naturally occurring protein inhibitor of angiogenesis to be identified; its anti-angiogenic effects have since been established in a multitude of experimental models and linked to specific epitopes in the multi-domain, multi-functional TSP1 molecule. TSP1 is the first identified, and therefore best studied thrombospondin family representative, its structure is thus considered as prototype for the other family members. In the thrombospondin family, another member, TSP2 has a similar domain structure and, non-surprisingly, its functions significantly overlap with those of TSP1. Specifically, both TSP1 and TSP2 potently inhibit angiogenesis.

Proteins:
Thrombospondin-1 (THBS1, P07996); Platelet glycoprotein 4 (CD36, P16671); Tyrosine-protein kinase Fyn (FYN, P06241); Mitogen-activated protein kinase 14 (MAPK14, Q16539); Caspase-3 (CASP3, P42574); Transcription factor AP-1 (JUN, P05412); Proto-oncogene c-Fos (FOS, P01100)

Compounds and other labels in the diagram:
Activation of Gene Expression; Angiogenesis; Apoptosis; Phosphate

References:
PMID 18855619, PMID 18726995

Pathway: TSP-1 Induced Apoptosis in Microvascular Endothelial Cell (PW091342)